Organism: Staphylococcus aureus (strain MW2)

Sub-pathway: CO(2) and NH(3) from urea (urease route)
Step 1 of 1: Urease subunit gamma, gene ureA (MW2206), UniProt P67720, EC 3.5.1.5
  urea + 2 H2O + H(+) = hydrogencarbonate + 2 NH4(+) [RHEA:20557]
  Location: Cytoplasm
  Evidence for the pathway: by sequence model
Step 1 of 1: Urease subunit beta, gene ureB (MW2207), UniProt Q8NV90, EC 3.5.1.5
  urea + 2 H2O + H(+) = hydrogencarbonate + 2 NH4(+) [RHEA:20557]
  Location: Cytoplasm
  Evidence for the pathway: by sequence model
Step 1 of 1: Urease subunit alpha, gene ureC (MW2208), UniProt P67405, EC 3.5.1.5
  urea + 2 H2O + H(+) = hydrogencarbonate + 2 NH4(+) [RHEA:20557]
  Cofactors: Ni cation
  Location: Cytoplasm
  Evidence for the pathway: by sequence model

Pathway: urea degradation (nitrogen metabolism) in Staphylococcus aureus (strain MW2).
